Fatty acid biosynthesis in Coxiella burnetii (strain RSA 493 / Nine Mile phase I)

Class: Lipid metabolism

Member: 3-oxoacyl-[acyl-carrier-protein] synthase 2, gene fabF (CBU_0497), UniProt Q83E37, EC 2.3.1.179
  a fatty acyl-[ACP] + malonyl-[ACP] + H(+) = a 3-oxoacyl-[ACP] + holo-[ACP] + CO2 [RHEA:22836]
  (9Z)-hexadecenoyl-[ACP] + malonyl-[ACP] + H(+) = 3-oxo-(11Z)-octadecenoyl-[ACP] + holo-[ACP] + CO2 [RHEA:55040]
  Evidence for the pathway: by similarity
Member: Beta-ketoacyl-[acyl-carrier-protein] synthase III, gene fabH (CBU_0493), UniProt Q820X0, EC 2.3.1.180
  malonyl-[ACP] + acetyl-CoA + H(+) = 3-oxobutanoyl-[ACP] + CO2 + CoA [RHEA:12080]
  Location: Cytoplasm
  Function: Catalyzes the condensation reaction of fatty acid synthesis by the addition to an acyl acceptor of two carbons from malonyl-ACP. Catalyzes the first condensation reaction which initiates fatty acid synthesis and may therefore play a role in governing the total rate of fatty acid production. Possesses both acetoacetyl-ACP synthase and acetyl transacylase activities. Its substrate specificity determines the biosynthesis of branched-chain and/or straight-chain of fatty acids.
  Evidence for the pathway: by sequence model
Member: Enoyl-[acyl-carrier-protein] reductase [NADH], gene fabV (CBU_0270), UniProt Q83EP5, EC 1.3.1.9
  a 2,3-saturated acyl-[ACP] + NAD(+) = a (2E)-enoyl-[ACP] + NADH + H(+) [RHEA:10240]
  Function: Involved in the final reduction of the elongation cycle of fatty acid synthesis (FAS II). Catalyzes the reduction of a carbon-carbon double bond in an enoyl moiety that is covalently linked to an acyl carrier protein (ACP).
  Evidence for the pathway: by sequence model
